An enzyme

Name of this enzyme: Transferred to 2.7.8.14
EC 2.4.1.55
Class: Transferases > Glycosyltransferases > Hexosyltransferases

Comment
* Transferred entry: teichoic-acid synthase. Now EC 2.7.8.14, CDP-ribitol ribitolphosphotransferase

History
* EC 2.4.1.55 created 1972, deleted 1982
